(8Z,11Z,14Z,17Z)-icosatetraenoyl-CoA,ferrocytochrome-b5:oxygen oxidoreductase (5,6-cis-dehydrogenating)
KEGG reaction R11060

Equation:
(8Z,11Z,14Z,17Z)-Icosatetraenoyl-CoA + 2 Ferrocytochrome b5 + Oxygen + 2 H+ <=> (5Z,8Z,11Z,14Z,17Z)-Icosapentaenoyl-CoA + 2 Ferricytochrome b5 + 2 H2O

Compounds:
  H2O (C00001, H2O)
  Oxygen (C00007, O2)
  H+ (C00080, H)
  Ferricytochrome b5 (C00996)
  Ferrocytochrome b5 (C00999)
  (8Z,11Z,14Z,17Z)-Icosatetraenoyl-CoA (C16164, C41H66N7O17P3S)
  (5Z,8Z,11Z,14Z,17Z)-Icosapentaenoyl-CoA (C16165, C41H64N7O17P3S)

Substrate-product pairs:
  (8Z,11Z,14Z,17Z)-Icosatetraenoyl-CoA / (5Z,8Z,11Z,14Z,17Z)-Icosapentaenoyl-CoA (RC00917)

Pathways:
  Biosynthesis of unsaturated fatty acids (map01040)
  Fatty acid metabolism (map01212)

Enzymes:
  acyl-CoA (8-3)-desaturase (EC 1.14.19.44)

Orthologs:
  acyl-CoA (8-3)-desaturase (Delta-5 desaturase) (FADS1, K10224): human FADS1

Cross-references:
  RHEA: 46423
